Candidate Homo sapiens genes, from OCR of the figure and alias matching: CTNNB1, CUL1, SKP1, APC, AXIN2

Caption: Small Wnt Pathway Solutions to ubiquitinated β-catenin, denoted by a post-translational modification with a ‘U’.
Paper: Pathway Analysis with Signaling Hypergraphs. Anna Ritz, et al. IEEE/ACM Trans Comput Biol Bioinform. ;14(5):1042-1055. PMC5810418, Fig. 6
Pathway figure: Small Wnt Pathway Solutions to ubiquitinated Beta-catenin, denoted by a post-translational modification with a ‘U’
